iUMNK88_1353: Transport Inner Membrane
Organism: Escherichia coli UMNK88
7 reactions and 5 genes.

1. Tartrate facilitated transport periplasm
   L-tartrate [periplasm] <-> L-tartrate [cytosol]
   MetaNetX MNXR104724

2. Aminoimidazole riboside facilitated transport periplasm
   Aminoimidazole-riboside [periplasm] <-> Aminoimidazole-riboside [cytosol]
   MetaNetX MNXR95648

3. 4 hydroxyphenylacetate transport in via proton symport periplasm
   4-Hydroxyphenylacetate [periplasm] + H+ [periplasm] -> 4-Hydroxyphenylacetate [cytosol] + H+ [cytosol]
   Genes: UMNK88_5122
   MetaNetX MNXR95020

4. Oxaloacetate transport via proton symport 2 H  periplasm
   2 H+ [periplasm] + Oxaloacetate [periplasm] -> 2 H+ [cytosol] + Oxaloacetate [cytosol]
   Genes: UMNK88_4307
   MetaNetX MNXR102101

5. Cellobiose transport via PEPPyr  periplasm
   Cellobiose [periplasm] + Phosphoenolpyruvate [cytosol] -> Cellobiose 6 phosphate [cytosol] + Pyruvate [cytosol]
   Genes: UMNK88_1956 and UMNK88_1957 and UMNK88_1958
   MetaNetX MNXR96759

6. Salicin transport via PEPPyr  periplasm
   Phosphoenolpyruvate [cytosol] + Salicin [periplasm] -> Pyruvate [cytosol] + Salicin 6-phosphate [cytosol]
   Genes: UMNK88_1956 and UMNK88_1957 and UMNK88_1958
   MetaNetX MNXR104266

7. L cystine uptake via ABC system periplasm, EC 3.6.3.21
   ATP [cytosol] + L Cystine [periplasm] + H2O [cytosol] -> ADP [cytosol] + L Cystine [cytosol] + H+ [cytosol] + Phosphate [cytosol]
   MetaNetX MNXR97003

Genes: UMNK88_5122, UMNK88_4307, UMNK88_1956, UMNK88_1957, UMNK88_1958